Candidate Homo sapiens genes, from OCR of the figure and alias matching: PINK1, XBP1, FUNDC1, VMP1, TFAM, VPS35, TNF, BAX

Caption: Dysfunction in mitophagy is closely related to mtDNA leakage. Under normal conditions, damaged mitochondria and abnormal mtDNA can be cleared through mitophagy, a process typically mediated by the PINK1/Parkin pathway. After IMM herniation, ubiquitination can recruit LC3 to form autophagosomes, and TFAM can also act as an autophagy receptor to recruit LC3. Damaged mtDNA can also be transported to lysosomes for degradation via endosomal pathways. However, under abnormal conditions, defects in the PINK1/Parkin pathway can hinder LC3 recruitment, and indirectly caused the VDAC channel to open, while SAM50 deficiency causes changes in mitochondrial morphology that prevent mtDNA from being degraded by lysosomes. Additionally, a decrease in endosome-related proteins such as VPS35, RAB5, and RAB7 can impair the transport of mtDNA to lysosomes, ultimately leading to the accumulation of mtDNA in the cytosol
Paper: Mitochondrial DNA leakage: underlying mechanisms and therapeutic implications in neurological disorders. Guangming Zhang, et al. J Neuroinflammation. 2025;22(NA). PMC11806845, F5
Pathway figure: Dysfunction in mitophagy is closely related to mtDNA leakage
